Candidate Homo sapiens genes, from OCR of the figure and alias matching: PDHB

Caption: Differential expression of genes involved in citrate cycle (TCA cycle) pathway in TM-1 and TM-38 at three developmental stages. Heat maps depict the normalized gene expression values, which represent the means ± SD of three biological replicates. Expression values of 18 libraries are presented as FPKM normalized log2-transformed counts.
Paper: Identification of the Carbohydrate and Organic Acid Metabolism Genes Responsible for Brix in Tomato Fruit by Transcriptome and Metabolome Analysis. Ning Li, et al. Front Genet. 2021;12:714942. PMC8446636, F7
Pathway figure: Identification of the Carbohydrate and Organic Acid Metabolism Genes Responsible for Brix in Tomato Fruit by Transcriptome and Metabolome Analysis
